Organisms with evidence: Homo sapiens, Mus musculus, Oryza sativa, Rattus norvegicus
Source: PlantCyc 17.0

Steps:
1. L-tryptophan + 5,6,7,8-tetrahydrobiopterin + dioxygen => 5-hydroxy-L-tryptophan + a 4a-hydroxytetrahydrobiopterin (EC 1.14.16.4)
   no enzyme is linked to this step in the database
2. 5-hydroxy-L-tryptophan + H+ => serotonin + CO2 (EC 4.1.1.28)
   no enzyme is linked to this step in the database
3. acetyl-CoA + serotonin => H+ + coenzyme A + N-acetyl-serotonin (EC 2.3.1.87)
   no enzyme is linked to this step in the database
4. S-adenosyl-L-methionine + N-acetyl-serotonin => H+ + S-adenosyl-L-homocysteine + melatonin (EC 2.1.1.4)
   no enzyme is linked to this step in the database

This is the pathway serotonin and melatonin biosynthesis I

Identifier: PWY-6030
Pathway class: Neurotransmitter Biosynthesis
Expected taxonomic range: Viridiplantae; Metazoa
References: PMID 20586889, 11821057, 3941912, 16615082, 19630576, 9674691, 20478436, 12379098, 1540578, 9238858, 21517957, 18516223

Summary:
Background Serotonin and melatonin are both derived from the amino acid L-tryptophan. Serotonin is a monoamine neurotransmitter found in the CNS and gut. In the CNS, it is causally involved in the regulation of mood, sleep, appetite, memory and learning [PMID 16615082]. Modulation of serotonin at synapses is the modus operandi of several classes of antidepressants. Serotonin in the periphery is expressed in the enterochromaffin cells of the gastrointestinal tract and regulates gut motility. Released from the enterochromaffin cells, it is taken up by platelets and plays a role in primary homeostasis and cell mediated immune responses [PMID 19630576]. Circulating serotonin derived from peripheral tissues is primarily metabolized in the liver to 5-hydroxyindole acetate, which is excreted in the urine, see serotonin degradation. Melatonin is a hormone regulating a number of different physiological functions including sleep induction, circadian rhythm, oxidative stress and immune response [PMID 9674691]. It is synthesized nocturnally in the pineal gland [PMID 20478436]. About this Pathway The biosynthesis of serotonin and melatonin utilize some common reactions starting from L-tryptophan. Tryptophan hydroxylase catalyzes the rate-limiting step of serotonin biosynthesis, the oxidation of L-tryptophan to 5-hydroxy-L-tryptophan [PMID 12379098]. The reaction, which occurs in the presence of molecular oxygen, requires tetrahydrobiopterin as a cofactor. Aromatic L-amino-acid decarboxylase is a pyridoxal 5-phosphate (PLP)-dependent enzyme that catalyzes the decarboxylation of 5-hydroxy-L-tryptophan to the indoleamine serotonin [PMID 1540578]. Serotonin N-acetyltransferase catalyzes the N-acetylation of serotonin to N-acetylserotonin, the rate-limiting step in melatonin synthesis. It is this enzyme which controls the circadian rhythm of melatonin production by the pineal gland. In all vertebrates, enzyme activity is highest at night time and activity decreases very rapidly upon exposure to light [PMID 9238858]. Rhythms in the mammalian pineal gland are set by afferent information derived from the endogenous clock in the hypothalamic suprachiasmatic nucleus (SCN). Acetylserotonin O-methyltransferase is the last enzyme of the melatonin biosynthesis pathway, catalyzing the transfer of a methyl group from S-adenosyl-L-methionine onto N-acetyl-serotonin, to produce melatonin. Melatonin levels are under strong genetic influence and have heterogeneous expression among individuals [PMID 21517957]. Abnormal melatonin synthesis has been reported as a risk factor for a variety of medical conditions, such as diabetes and psychiatric disorders [PMID 18516223].
